Phosphatidylcholines
Sus scrofa, Comparative Toxicogenomics Database, MeSH D010713

Interactions in context:
- ABCB4 protein results in increased export of Phosphatidylcholines (PMID 21056966)
- Itraconazole inhibits the reaction [ABCB4 protein results in increased export of Phosphatidylcholines] (PMID 21056966)
- Verapamil inhibits the reaction [ABCB4 protein results in increased export of Phosphatidylcholines] (PMID 21056966)
- PDIA3 protein results in increased hydrolysis of Phosphatidylcholines (PMID 16798117)

Effects on cell and tissue processes:
- [deoxynivalenol affects regulation of cellular metabolic process] which affects the abundance of Phosphatidylcholines, in Intestinal Mucosa, Cell Line (PMID 35307453)
- [deoxynivalenol affects regulation of metabolic process] which results in increased abundance of Phosphatidylcholines, in Serum (PMID 35307453)
